gamma-tubulin complex component 4
KEGG ortholog K16571
Symbol: TUBGCP4, GCP4

## Diseases
* Autosomal recessive microcephaly and chorioretinopathy (H01880)

## Functional classification
* KEGG Orthology (KO) > Brite Hierarchies > Protein families: genetic information processing > Chromosome and associated proteins
* KEGG Orthology (KO) > Brite Hierarchies > Protein families: signaling and cellular processes > Cytoskeleton proteins
* Chromosome and associated proteins > Eukaryotic type > Centrosome formation proteins > Microtubules and associated factors > gamma-tubulin ring complex
* Cytoskeleton proteins > Eukaryotic cytoskeleton proteins > Microtubules > Tubulin-binding proteins > Gamma-tubulin complex components

## Genes in model organisms
* Homo sapiens (human): TUBGCP4
* Mus musculus (house mouse): Tubgcp4
* Drosophila melanogaster (fruit fly): Grip75
* Arabidopsis thaliana (thale cress): GCP4
* Rattus norvegicus (rat): Tubgcp4
* Danio rerio (zebrafish): tubgcp4
* Oryza sativa japonica (Japanese rice): 4337843

## References
* Fava F et al. Human 76p: A new member of the gamma-tubulin-associated protein family. J Cell Biol 147:857-68 (1999) doi:10.1083/jcb.147.4.857
